Kdo transfer to lipid IVA (H. pylori) (MetaCyc pathway; reactions matched in BKMS-react)

- lipid IVA 3-deoxy-D-manno-octulosonic acid transferase (EC 2.4.99.12) [Escherichia coli K-12 waaA; Arabidopsis thaliana KDTA]: CMP-3-deoxy-beta-D-manno-octulosonate + lipid IVA (H. pylori) = alpha-Kdo-(2rarr6)-lipid IVA (H. pylori) + CMP + H+
   note: natural substrates
   ids: MetaCyc RXN2DNV-4
- (Kdo)-lipid IVA 3-deoxy-D-manno-octulosonic acid transferase (EC 2.4.99.13) [Escherichia coli K-12 waaA; Arabidopsis thaliana KDTA]: CMP-3-deoxy-beta-D-manno-octulosonate + alpha-Kdo-(2rarr6)-lipid IVA (H. pylori) = alpha-Kdo-(2->4)-alpha-Kdo-(2->6)-lipid IVA (H. pylori) + CMP + H+
   note: natural substrates
   ids: MetaCyc RXN2DNV-5
Gene names in square brackets are Swiss-Prot proteins with that EC number.